Subunit: SYCP1
Organism: Homo sapiens

Complexes listed under this subunit:
SYCP1 x2 [PDB; PDB:4yto, PDB:6f63, PDB:6f62]
Sycp1-Syce1-Syce2 complex: SYCP1, SYCE2, SYCE1 [Compleat; PMID 15944401]